CPT2 (Carnitine O-palmitoyltransferase 2, mitochondrial, P23786), Homo sapiens

Lipid metabolism enzyme curated in SwissLipids (SLP:000001044). Curated reactions: 12.

- octanoyl-CoA + (R)-carnitine => CoA + (R)-octanoylcarnitine [RHEA:17178]
- (R)-carnitine + decanoyl-CoA => CoA + O-decanoyl-(R)-carnitine [RHEA:44829]
- dodecanoyl-CoA + (R)-carnitine => CoA + O-dodecanoyl-R-carnitine [RHEA:40280]
- tetradecanoyl-CoA + (R)-carnitine => O-tetradecanoyl-(R)-carnitine + CoA [RHEA:44833]
- (R)-carnitine + hexadecanoyl-CoA => CoA + (S)-palmitoylcarnitine [RHEA:12662]
- (R)-carnitine + octadecanoyl-CoA => O-octadecanoyl-(R)-carnitine + CoA [RHEA:44841]
- eicosanoyl-CoA + (R)-carnitine => O-eicosanoyl-(R)-carnitine + CoA [RHEA:44845]
- (R)-carnitine + (9Z)-tetradecenoyl-CoA => CoA + O-(9Z)-tetradecenoyl-(R)-carnitine [RHEA:44849]
- (R)-carnitine + (5Z)-tetradecenoyl-CoA => CoA + O-(5Z)-tetradecenoyl-(R)-carnitine [RHEA:44853]
- (9Z)-octadecenoyl-CoA + (R)-carnitine => O-(9Z)-octadecenoyl-(R)-carnitine + CoA [RHEA:44857]
- (R)-carnitine + 4,8-dimethylnonanoyl-CoA => O-4,8-dimethylnonanoyl-(R)-carnitine + CoA [RHEA:44861]
- hexadecanoyl-CoA + (R)-carnitine <= CoA + (S)-palmitoylcarnitine [RHEA:12663]